Reaction: GDP-L-fucose + GM1 <=> GDP + Fucosyl-GM1
KEGG reaction R05944

[Equation]
GDP-L-fucose + GM1 <=> GDP + Fucosyl-GM1

[Pathways]
  Glycosphingolipid biosynthesis - ganglio series (map00604)

[Enzymes]
  (EC 2.4.1.-)
